Relations between molecules in a Homo sapiens pathway from PathBank.
These relations were computed from reaction records, so a cited paper may support only one of the underlying steps.

- histamine affects HRH1 [PMID 2419744, 11238657, 12147327, 16354729, 18360087, 23333628].
- 1-phosphatidyl-1D-myo-inositol 4,5-bisphosphate is consumed under control of PLCB1 [PMID 11672421, 11752597, 15219998, 15343367, 17376402].
- 1-phosphatidyl-1D-myo-inositol 4,5-bisphosphate is used to produce 1D-myo-inositol 1,4,5-trisphosphate [PMID 7486687, 10579907, 11399424, 11672421, 11752597, 13678960 and 5 more]; 1,2-diacyl-sn-glycerol.
- PLCB1 controls production of 1D-myo-inositol 1,4,5-trisphosphate [PMID 1319997, 1328213, 1708307, 2558572, 3144974, 7683662 and 35 more]; 1,2-diacyl-sn-glycerol [PMID 1333955, 1374290, 1376928, 1599430, 1644792, 1705565 and 20 more].
- ITPR1 controls transport of the chemical calcium(2+) [PMID 1693919, 11413485, 12471263, 15545263, 16920709, 17429043 and 5 more].
- Found in complexes with one another: GNAQ, GNB1, GNG2, HRH1 [PMID 7972043, 9238069, 10518015, 15004227, 15782186, 16099817 and 3 more].
- GNAQ interacts with PLCB1 [PMID 11753430, 12193606, 16754659].
- NFKB1 interacts with PRKCB.

Genes (8): GNAQ, GNB1, GNG2, HRH1, ITPR1, NFKB1, PLCB1, PRKCB
Small molecules (5): 1,2-diacyl-sn-glycerol; 1-phosphatidyl-1D-myo-inositol 4,5-bisphosphate; 1D-myo-inositol 1,4,5-trisphosphate; calcium(2+); histamine

Pathway: Mepyramine H1-Antihistamine Action